Pathway: L-threonine degradation via oxydo-reductase pathway
Organism: Vibrio atlanticus (strain LGP32) (Vibrio splendidus (strain Mel32))

Class: Amino-acid degradation

Sub-pathway: glycine from L-threonine
Step 1 of 2: L-threonine 3-dehydrogenase, gene tdh (VS_II0437), UniProt B7VR52, EC 1.1.1.103
  L-threonine + NAD(+) = (2S)-2-amino-3-oxobutanoate + NADH + H(+) [RHEA:13161]
  Cofactors: Zn(2+)
  Location: Cytoplasm
  Function: Catalyzes the NAD(+)-dependent oxidation of L-threonine to 2-amino-3-ketobutyrate.
  Evidence for the pathway: by sequence model
